enabled by FZF1 Scer
GO-CAM causal activity model. Organism: Saccharomyces cerevisiae S288C.
Gene products: DDI2, DDI3, FZF1

Activities:
1. RNA polymerase II cis-regulatory region sequence-specific DNA binding, enabled by FZF1 [direct assay: PMID 35809138]
   part of: positive regulation of transcription by RNA polymerase II (part of cyanamide metabolic process; input DDI2; input DDI3) [PMID 35809138]